MNXR171869: reaction in the MetaNetX namespace

Reaction: 2 Fe(II)-[cytochrome b5] (MNXM1090125) + O2 (MNXM735438) + 4alpha-hydroxymethyl-5alpha-cholest-7-en-3beta-ol (MNXM748167) = 2 Fe(III)-[cytochrome b5] (MNXM1090126) + 4alpha-formyl-5alpha-cholest-7-en-3beta-ol (MNXM748168) + 2 H2O (WATER)
Not balanced or not checked.
Compounds:
- Fe(II)-[cytochrome b5] (MNXM1090125; rheaG:10438)
- O2 (MNXM735438; chebi:15379), O2, charge 0, SMILES O=O
- 4alpha-hydroxymethyl-5alpha-cholest-7-en-3beta-ol (MNXM748167; chebi:145941), C28H48O2, charge 0, SMILES CC(C)CCC[C@@H](C)[C@H]1CC[C@H]2C3=CC[C@H]4[C@H](CO)[C@@H](O)CC[C@]4(C)[C@H]3CC[C@]12C
- Fe(III)-[cytochrome b5] (MNXM1090126; rheaG:10439)
- 4alpha-formyl-5alpha-cholest-7-en-3beta-ol (MNXM748168; chebi:145942), C28H46O2, charge 0, SMILES CC(C)CCC[C@@H](C)[C@H]1CC[C@H]2C3=CC[C@H]4[C@H](C=O)[C@@H](O)CC[C@]4(C)C3CC[C@]12C
- H2O (WATER; mnx:WATER), H2O, charge 0, SMILES [H]O[H]

The same reaction in each source database:
- Rhea 62760: 4alpha-hydroxymethyl-5alpha-cholest-7-en-3beta-ol + 2 Fe(II)-[cytochrome b5] + O2 + 2 H(+) = 4alpha-formyl-5alpha-cholest-7-en-3beta-ol + 2 Fe(III)-[cytochrome b5] + 2 H2O
